Organism: Homo sapiens

Subunits:
Activating transcription factor 7-interacting protein 1 (ATF7IP, UniProt Q6VMQ6). Recruiter that couples transcriptional factors to general transcription apparatus and thereby modulates transcription regulation and chromatin formation. Can both act as an activator or a repressor depending on the context. Mediates MBD1-dependent transcriptional repression, probably by recruiting complexes containing SETDB1. Required to stimulate histone methyltransferase activity of SETDB1 and facilitate the conversion of dimethylated to trimethylated H3 'Lys-9' (H3K9me3). The complex formed with MBD1 and SETDB1 represses transcription and couples DNA methylation and histone H3 'Lys-9' trimethylation (H3K9me3). Facilitates telomerase TERT and TERC gene expression by SP1 in cancer cells.
Methyl-CpG-binding domain protein 1 (MBD1, UniProt Q9UIS9). Transcriptional repressor that binds CpG islands in promoters where the DNA is methylated at position 5 of cytosine within CpG dinucleotides. Binding is abolished by the presence of 7-mG that is produced by DNA damage by methylmethanesulfonate (MMS). Acts as transcriptional repressor and plays a role in gene silencing by recruiting AFT7IP, which in turn recruits factors such as the histone methyltransferase SETDB1. Probably forms a complex with SETDB1 and ATF7IP that represses transcription and couples DNA methylation and histone 'Lys-9' trimethylation. Isoform 1 and isoform 2 can also repress transcription from unmethylated promoters
Histone-lysine N-methyltransferase SETDB1 (SETDB1, UniProt Q15047), EC 2.1.1.43. Histone methyltransferase that specifically trimethylates 'Lys-9' of histone H3. H3 'Lys-9' trimethylation represents a specific tag for epigenetic transcriptional repression by recruiting HP1 (CBX1, CBX3 and/or CBX5) proteins to methylated histones. Mainly functions in euchromatin regions, thereby playing a central role in the silencing of euchromatic genes. H3 'Lys-9' trimethylation is coordinated with DNA methylation. Probably forms a complex with MBD1 and ATF7IP that represses transcription and couples DNA methylation and histone 'Lys-9' trimethylation. Its activity is dependent on MBD1 and is heritably maintained through DNA replication by being recruited by CAF-1. SETDB1 is targeted to histone H3 by TRIM28/TIF1B, a factor recruited by KRAB zinc-finger proteins.

Enzyme or complex: MBD1-MCAF1-SETDB1 complex